Caption: Mechanism of action of romosozumab. Step 1 – Binding of Wnt ligand to the frizzled family receptor (G protein-coupled receptor) and co-receptor low-density lipoprotein receptor-related proteins 5 and 6. Step 2 – The receptor complex inhibits axin-associated protein complex. Step 3 – The complex inhibits glycogen synthase kinase 3-beta, which is unable to phosphorylate β-catenin. Step 4 – This results in increased production of unphosphorylated β-catenin. Step 5 – β-catenin translocates to the nucleus and increases transcription of Wnt target genes with T-cell factor/lymphoid enhancer factor, resulting in increased bone formation. Step 6 – Sclerostin inhibits binding of Wnt ligand to the receptor and inhibits Wnt signaling pathway resulting in reduced bone formation. Step 7 – Romosozumab sclerostin MAb (MAb in place of Mab) inhibits the binding of sclerostin to the lipoprotein receptor-related proteins 5 and 6-frizzled receptor complex, thereby activating the Wnt signaling pathway and leading to increased bone formation
Paper: Sclerostin Inhibition: A Novel Target for the Treatment of Postmenopausal Osteoporosis. Suruchi Aditya, et al. J Midlife Health. 2021 Oct-Dec;12(4):267-275. PMC8849148, F1
Pathway figure: Sclerostin Inhibition: A Novel Target for the Treatment of Postmenopausal Osteoporosis
